Reaction: H(+) + abieta-7,13-dien-18-al + NADPH = NADP(+) + abieta-7,13-dien-18-ol
Mass and charge balanced.

The same reaction in each source database:
- ModelSEED: NADP + Abietol = NADPH + H+ + Abietal

Names: alcohol dehydrogenase [NAD(P)+]; ALCOHOL-DEHYDROGENASE-NADP+-RXN.c.metaexp.CPD-8691_CPD-8693_NADP_NADPH; alcohol dehydrogenase [NAD(P)]; alcohol:NAD(P)+ oxidoreductase; aldehyde reductase (NADPH/NADH); retinal reductase; alcohol dehydrogenase [NAD(P)(+)]
EC numbers: 1.1.1.71 (alcohol dehydrogenase [NAD(P)(+)])
Source identifiers: ModelSEED rxn36224
MetaNetX MNXR181550
